One subsystem of iAM_Pk459, a genome-scale metabolic model of Plasmodium knowlesi strain H: 4 reactions and 4 genes.
The model file names no subsystems; reactions are grouped by the subsystem or pathway that their identifiers have in BiGG, VMH, KEGG or MetaCyc, so a group may be only a fragment of its pathway.

- L-Cysteate + 2-Oxoglutarate <-> 3-Sulfopyruvate + L-Glutamate in the cytosol. L-Cysteate:2-oxoglutarate aminotransferase (EC 2.6.1.1), encoded by PKNH_0416400.
- 3-Sulfino-L-alanine + 2-Oxoglutarate + H+ <-> 3-Sulfinopyruvate + L-Glutamate in the cytosol. 3-sulfino-alanine transaminase (irreversible) (EC 2.6.1.1), encoded by PKNH_0416400.
- H+ + Mercaptopyruvate + Nicotinamide adenine dinucleotide - reduced <-> 3-Mercaptolactate + Nicotinamide adenine dinucleotide in the cytosol. 3-Mercaptolactate:NAD+ oxidoreductase irreversible (EC 1.1.1.27), encoded by PKNH_1131900 or PKNH_1203900.
- Hydrogen cyanide + Mercaptopyruvate -> H+ + Pyruvate + Thiocyanate in the cytosol. 3-mercaptopyruvate sulfurtransferase (EC 2.8.1.2), encoded by PKNH_1306400.

Genes: PKNH_0416400, PKNH_1131900, PKNH_1203900, PKNH_1306400

Subsystem: Cysteine Metabolism